MNXR118798: reaction in the MetaNetX namespace

Reaction: Notoginsenoside Fe + D-glucose = (20S)-ginsenoside Rc + H2O
Mass and charge balanced.
Compounds:
- Notoginsenoside Fe (MNXM13554; chebi:189915), C47H80O17, charge 0, SMILES CC(C)=CCC[C@](C)(O[C@@H]1O[C@H](CO[C@@H]2O[C@@H](CO)[C@H](O)[C@H]2O)[C@@H](O)[C@H](O)[C@H]1O)[C@H]1CC[C@]2(C)[C@@H]1[C@H](O)C[C@@H]1[C@@]3(C)CC[C@H](O[C@@H]4O[C@H](CO)[C@@H](O)[C@H](O)[C@H]4O)C(C)(C)[C@@H]3CC[C@]12C
- D-glucose (MNXM1364061; chebi:4167), C6H12O6, charge 0, SMILES OC[C@H]1OC(O)[C@H](O)[C@@H](O)[C@@H]1O
- (20S)-ginsenoside Rc (MNXM731886; chebi:77154), C53H90O22, charge 0, SMILES CC(C)=CCC[C@](C)(O[C@@H]1O[C@H](CO[C@@H]2O[C@@H](CO)[C@H](O)[C@H]2O)[C@@H](O)[C@H](O)[C@H]1O)[C@H]1CC[C@]2(C)[C@@H]1[C@H](O)C[C@@H]1[C@@]3(C)CC[C@H](O[C@@H]4O[C@H](CO)[C@@H](O)[C@H](O)[C@H]4O[C@@H]4O[C@H](CO)[C@@H](O)[C@H](O)[C@H]4O)C(C)(C)[C@@H]3CC[C@]12C
- H2O (WATER; mnx:WATER), H2O, charge 0, SMILES [H]O[H]

The same reaction in each source database:
- MetaCyc RXN-14610: ginsenoside Rc + H2O => ginsenoside C-Mc1 + D-glucopyranose
- ModelSEED rxn45731: H2O + ginsenoside Rc = D-Glucose + ginsenoside C-Mc1
